Regulon: YtrA regulon
Organism: Lactobacillus sakei subsp. sakei 23K
Source: RegPrecise 3
Regulator type: Transcription factor
Regulation mode: repressor
Size: 4 genes in 1 operons
Method: comparative genomics reconstruction; positions are relative to the first gene's start codon
Biological process: Hypothetical ABC transporter
Regulator family: GntR/Others
Regulator locus tag: LSA1419
Regulog: YtrA - Lactobacillaceae

Regulated operons:
Operon ytrA-ytrB-ytrB-lp_0327
  Site: GTGTACTACGTATAATAGTACAG at -61 (score 6.8)
  ytrA (LSA1419): Predicted transcriptional regulator, GntR family
  ytrB (LSA1418): Predicted ABC transporter, ATP-binding protein
  ytrB (LSA1417): Predicted ABC transporter, ATP-binding protein
  lp_0327 (LSA1416): Predicted ABC transporter, permease protein
